Regulon: DgoR regulon
Organism: Erwinia carotovora subsp. atroseptica SCRI1043
Source: RegPrecise 3
Regulator type: Transcription factor
Regulation mode: repressor
Size: 5 genes in 1 operons
Method: comparative genomics reconstruction; positions are relative to the first gene's start codon
Biological process: Galactonate utilization
Effector: Galactonate
Regulator family: GntR/Others
Regulator locus tag: ECA4419
Regulog: DgoR - Enterobacteriales

Regulated operons:
- dgoR-dgoK-dgoA-dgoD-dgoT. Sites: TTGTAGTACAA at -150 (score 5.5); TGGTACTACAA at -129 (score 4). Genes: dgoR (ECA4419): D-Galactonate repressor DgoR, GntR family; dgoK (ECA4418): 2-dehydro-3-deoxygalactonokinase (EC 2.7.1.58); dgoA (ECA4417): 2-dehydro-3-deoxyphosphogalactonate aldolase (EC 4.1.2.21); dgoD (ECA4416): Galactonate dehydratase (EC 4.2.1.6); dgoT (ECA4415): D-galactonate transport.
